aspartate/glutamate/glutamine transport system ATP-binding protein
KEGG ortholog K10041
Symbol: peb1C, glnQ
EC: 7.4.2.1

[Pathways]
  ABC transporters (map02010)

[Functional classification]
  KEGG Orthology (KO) > Brite Hierarchies > Protein families: signaling and cellular processes > Transporters
  Enzymes > 7. Translocases > 7.4  Catalysing the translocation of amino acids and peptides > 7.4.2  Linked to the hydrolysis of a nucleoside triphosphate > 7.4.2.1  ABC-type polar-amino-acid transporter
  Transporters > ABC transporters, prokaryotic type > Phosphate and amino acid transporters > Aspartate/glutamate/glutamine transporter

[Genes in model organisms]
  Bacillus subtilis subsp. subtilis 168: glnQ

[Cross-references]
  COG: COG1126
  GO: 0015424
  TC: 3.A.1.3.16

[References]
  Pei Z and Blaser MJ. PEB1, the major cell-binding factor of Campylobacter jejuni, is a homolog of the binding component in gram-negative nutrient transport systems. J Biol Chem 268:18717-25 (1993) PMID:8360165
  Leon-Kempis Mdel R et al. The Campylobacter jejuni PEB1a adhesin is an aspartate/glutamate-binding protein of an ABC transporter essential for microaerobic growth on dicarboxylic amino acids. Mol Microbiol 60:1262-75 (2006) doi:10.1111/j.1365-2958.2006.05168.x
